MNXR199491: reaction in the MetaNetX namespace

Reaction: UDP + (R)-3-phenyllactyl-beta-D-glucose = UDP-alpha-D-glucose + (R)-3-phenyllactate
Mass and charge balanced.
Compounds:
- UDP (MNXM1102128; chebi:58223), C9H11N2O12P2, charge -3, SMILES O=C1C=CN([C@@H]2O[C@H](COP(=O)([O-])OP(=O)([O-])[O-])[C@@H](O)[C@H]2O)C(=O)N1
- (R)-3-phenyllactyl-beta-D-glucose (MNXM1413281; chebi:234340), C15H20O8, charge 0, SMILES O=C(O[C@@H]1O[C@H](CO)[C@@H](O)[C@H](O)[C@H]1O)[C@H](O)CC1=CC=CC=C1
- UDP-alpha-D-glucose (MNXM1364019; chebi:58885), C15H22N2O17P2, charge -2, SMILES O=C1C=CN([C@@H]2O[C@H](COP(=O)([O-])OP(=O)([O-])O[C@H]3O[C@H](CO)[C@@H](O)[C@H](O)[C@H]3O)[C@@H](O)[C@H]2O)C(=O)N1
- (R)-3-phenyllactate (MNXM726662; chebi:11009), C9H9O3, charge -1, SMILES O=C([O-])[C@H](O)CC1=CC=CC=C1
EC numbers: 2.4.1

The same reaction in each source database:
- MetaCyc RXN-22720: UDP-alpha-D-glucose + (R)-3-(phenyl)lactate => (R)-3-(phenyl)lactate glucoside + UDP
